Tetrachlorohydroquinone (cpd02174) in ModelSEED biochemistry

formula C6HCl4O2, charge -1, mass 245.0; SMILES [O-]c1c(Cl)c(Cl)c(O)c(Cl)c1Cl; InChIKey STOSPPMGXZPHKP-UHFFFAOYSA-M

Synonyms: 2,3,5,6-Tetrachlorohydroquinone; 2,3,5,6-tetrachlorobenzene-1,4-diolate; 2,3,5,6-tetrachlorohydroquinone; TeCH; p-chloranil dianion; p-chloranil-bis(olate); p-chloranil-diolate; tetrachlorohydroquinone(2-)

KEGG C03434; MetaCyc TETRACHLOROHYDROQUINONE; ChEBI 57994

Formed in:
- 2 NADPH + O2 + 2 H+ + PCP => 2 NADP + Cl- + Tetrachlorohydroquinone (rxn02799, EC 1.14.13.50)
- NADPH + O2 + H+ + 2,3,5,6-Tetrachlorophenol => H2O + NADP + Tetrachlorohydroquinone (rxn04972, EC 1.14.13.50)
- 2 NADPH + O2 + H+ + PCP => H2O + 2 NADP + Cl- + Tetrachlorohydroquinone (rxn06545, EC 1.14.13.50)
Consumed in:
- 2 GSH + Tetrachlorohydroquinone <=> H+ + Cl- + Oxidized glutathione + 2,3,6-Trichlorohydroquinone (rxn03702, EC 1.8.99.-, 2.5.1.-)
- NAD + Tetrachlorohydroquinone <=> NADH + Chloranil (rxn45886, EC 1.1.1.404)
- GSH + Tetrachlorohydroquinone <=> H+ + Cl- + 2,3,5-trichloro-6-(glutathion-S-yl)-hydroquinone (rxn48324)